HRNR (hornerin)
Signalling relations curated in SPIKE. Organism: Homo sapiens.

Interacts with: RAD51C (Y2H) [PMID 17145710]; YWHAZ [PMID 15161933]; GSTK1 (Y2H) [PMID 17145710]